5-methoxycarbonylmethyl-2-thiouridine-tRNA biosynthesis in Thermochaetoides thermophila (strain DSM 1495 / CBS 144.50 / DAOM 24625 / IMI 039719) (Chaetomium thermophilum)

Class: tRNA modification

Member: Ubiquitin-related modifier 1, gene URM1, UniProt G0SE11
  Location: Cytoplasm
  Function: Acts as a sulfur carrier required for 2-thiolation of mcm(5)S(2)U at tRNA wobble positions of cytosolic tRNA(Lys), tRNA(Glu) and tRNA(Gln). Serves as sulfur donor in tRNA 2-thiolation reaction by being thiocarboxylated (-COSH) at its C-terminus by the MOCS3 homolog UBA4. The sulfur is then transferred to tRNA to form 2-thiolation of mcm(5)S(2)U. Prior mcm(5) tRNA modification by the elongator complex is required for 2-thiolation (By similarity) (PubMed:32901956). Also acts as a ubiquitin-like protein (UBL) that is covalently conjugated via an isopeptide bond to lysine residues of target proteins such as AHP1. Conjugation does not depend on the canonical cascade of E2 ubiquitin-conjugating enzymes and/or E3 ligases. The conjugation reaction requires a thiocarboxylated C-terminus of URM1 and a peroxidatic cysteine in the target protein, as the sulfur atom of the URM1 thiocarboxyl group is transferred to redox-active cysteine residues in the target protein. Oxidative stress specifically induces the formation of UBL-protein conjugates (By similarity) (PubMed:32901956, PubMed:36102610). Covalent modification with URM1 promotes the phase separation of a wide range of proteins into condensates like stress granules (By similarity).
  Evidence for the pathway: by sequence model
